Protoporphyrin-IX biosynthesis in Staphylococcus aureus (strain COL)

Class: Porphyrin-containing compound metabolism

Sub-pathway: 5-aminolevulinate from L-glutamyl-tRNA(Glu)
Step 1 of 2: Glutamyl-tRNA reductase, gene hemA (SACOL1719), UniProt Q5HFA0, EC 1.2.1.70
  (S)-4-amino-5-oxopentanoate + tRNA(Glu) + NADP(+) = L-glutamyl-tRNA(Glu) + NADPH + H(+) [RHEA:12344]
  Evidence for the pathway: by sequence model
Step 2 of 2: Glutamate-1-semialdehyde 2,1-aminomutase 1, gene hemL1 (SACOL1714), UniProt Q5HFA5, EC 5.4.3.8
  (S)-4-amino-5-oxopentanoate = 5-aminolevulinate [RHEA:14265]
  Cofactors: pyridoxal 5'-phosphate
  Location: Cytoplasm
  Evidence for the pathway: by sequence model
Step 2 of 2: Glutamate-1-semialdehyde 2,1-aminomutase 2, gene hemL2 (SACOL1922), UniProt Q5HER0, EC 5.4.3.8
  (S)-4-amino-5-oxopentanoate = 5-aminolevulinate [RHEA:14265]
  Cofactors: pyridoxal 5'-phosphate
  Location: Cytoplasm
  Evidence for the pathway: by sequence model

Sub-pathway: coproporphyrinogen-III from 5-aminolevulinate
Step 1 of 4: Delta-aminolevulinic acid dehydratase, gene hemB (SACOL1715), UniProt Q5HFA4, EC 4.2.1.24
  2 5-aminolevulinate = porphobilinogen + 2 H2O + H(+) [RHEA:24064]
  Cofactors: Zn(2+)
Step 2 of 4: Porphobilinogen deaminase, gene hemC (SACOL1717), UniProt Q5HFA2, EC 2.5.1.61
  4 porphobilinogen + H2O = hydroxymethylbilane + 4 NH4(+) [RHEA:13185]
  Cofactors: dipyrromethane
  Evidence for the pathway: by sequence model
Step 4 of 4: Uroporphyrinogen decarboxylase, gene hemE (SACOL1889), UniProt Q5HEU2, EC 4.1.1.37
  uroporphyrinogen III + 4 H(+) = coproporphyrinogen III + 4 CO2 [RHEA:19865]
  Location: Cytoplasm
  Evidence for the pathway: by sequence model
